Organism: Escherichia coli O17:K52:H18 (strain UMN026 / ExPEC)

Member: Chitooligosaccharide deacetylase, gene chbG (ECUMN_2022), UniProt B7N569, EC 3.5.1.105
  N,N'-diacetylchitobiose + H2O = N-acetyl-beta-D-glucosaminyl-(1->4)-D-glucosamine + acetate [RHEA:27469]
  diacetylchitobiose-6'-phosphate + H2O = N'-monoacetylchitobiose-6'-phosphate + acetate [RHEA:35083]
  Cofactors: Mg(2+)
  Location: Cytoplasm
  Evidence for the pathway: by sequence model

Pathway: chitin degradation (glycan degradation) in Escherichia coli O17:K52:H18 (strain UMN026 / ExPEC).
